Curated chemical-gene interactions, Comparative Toxicogenomics Database
Organism: Oryctolagus cuniculus

The compound results in decreased activity of protein:
- DHRS11 (PMID 30926317)

Compound: Sulindac (MeSH D013467)
